Dissecting the Role of Mesenchymal Stem Cells in Idiopathic Pulmonary Fibrosis: Cause or Solution
Dissecting the Role of Mesenchymal Stem Cells in Idiopathic Pulmonary Fibrosis: Cause or Solution. Anna Valeria Samarelli, et al. Front Pharmacol. 2021;12:692551. PMC8287856, F1

Different response from the epithelium to lung injury in normal and IPF lung. In normal lung, the depletion of alveolar epithelial cells 1 (AECI) that play a pivotal role in gas exchange with the adjacent blood vessels after injuries, is compensated/replenished by/upon the differentiation of alveolar epithelial cells 2 (AECII) in AECI, restoring the alveolar epithelium. In lung epithelium of IPF patients, the regeneration of AECI by AECII progenitors is compromised, leading to impaired alveolar re-epithelialization. Together with the aberrant repair mechanisms the AECs start to secrete pro-fibrotic mediators that through different molecular pathway and down-stream effectors lead to fibroblast migration, proliferation, activation and differentiation into myofibroblasts with deposition of exaggerated ECM that drastically compromise the lung biomechanics properties.

Candidate Homo sapiens genes, from OCR of the figure and alias matching: SMAD3, SMAD2, MTOR, CTNNB1, SHH, MMP1, THY1, MMP7
